Reaction catalysed:
- an N(6)-acyl-L-lysine + H2O = a carboxylate + L-lysine
Rhea reactions: an N(6)-acyl-L-lysine + H2O = a carboxylate + L-lysine (RHEA:24548)

This is EC 3.5.1.17, acyl-lysine deacylase.
Other names: epsilon-lysine acylase
Class: Hydrolases (EC 3.-.-.-) > Acting on carbon-nitrogen bonds, other than peptide bonds (EC 3.5.-.-) > In linear amides (EC 3.5.1.-)
